Fbln2: innate immunity interactions
Curated in InnateDB. Organism: Mus musculus.

- ELN interacts with Fbln2 (physical association). solid phase assay, PMID 10544250